# Octoxynol 9 (NF)
KEGG drug D05229
Also called: Octoxinol (INN); Polyoxysthylene mono(octylphenyl) ether; Triton X-100 (TN)

## Properties
* Formula: C14H22O(C2H4O)n

## Efficacy
* Pharmaceutic aid (surfactant)

## Comment
* Same as: C11623

## Cross-references
* CAS: 9002-93-1
* PubChem: 47206948
* LigandBox: D05229
* NIKKAJI: J2.523.316F
